H2-T18 (MGI:MGI:95950)
Organism: Mus musculus
Type: Gene Ontology causal activity model

Annotated activities:
- H2-T18 has identical protein binding [physical interaction: PMID 15749886]
- H2-T18 has protein binding; input Cd8a [physical interaction: PMID 15749886]